Urea C14 (USP)
KEGG drug D10496
Also called: Pytest (TN)

Properties
* Formula: CH4N2O
* Exact mass: 62.0356
* Mol weight: 60.06

Efficacy
* Diagnostic (Helicobacter pylori infection)

Comment
* Helicobacter pylori infection diagnostic agent

Cross-references
* CAS: 594-05-8
* PubChem: 172232589
